MNXR122979: RXN-9758.c

Reaction: NADH (MNXM10) + 2 H(+) (MNXM1) + S,S-dimethyl-beta-propiothetin (MNXM2864) = 3-dimethylsulfoniopropionaldehyde (MNXM8110) + NAD(+) (MNXM8) + H2O (WATER)
Mass and charge balanced.
EC numbers: 1.2.1.3 (aldehyde dehydrogenase (NAD(+))); 1.2.1.8 (betaine-aldehyde dehydrogenase)

The same reaction in each source database:
- MetaCyc RXN-9758: dimethyl(3-oxopropyl)sulfanium + H2O + NAD+ => dimethylsulfoniopropanoate + NADH + 2 H+
- ModelSEED rxn25819 (RXN-9758.c): H2O + NAD + 3-dimethylsulfoniopropionaldehyde = NADH + 2 H+ + DMSP
- ModelSEED rxn25820 (RXN-9758.d): H2O + NAD + 3-dimethylsulfoniopropionaldehyde = NADH + 2 H+ + DMSP
